Pathway figure: Sphingolipids in Lung Pathology in the Coronavirus Disease Era: A Review of Sphingolipid Involvement in the Pathogenesis of Lung Damage
Paper: Sphingolipids in Lung Pathology in the Coronavirus Disease Era: A Review of Sphingolipid Involvement in the Pathogenesis of Lung Damage. Saad A. Khan, et al. Front Physiol. 2021;12:760638. PMC8531546, F1

Caption: Sphingosine-1-phosphate (S1P) pathway and the sphingolipid rheostat. Top: S1P pathway summary showing how ceramide (Cer) is formed de novo from conversion of serine and palmitate into 3-keto-dihydrosphingosine (3KD) via serine palmitoyl transferases (SPT). 3KD is then reduced to dihydrosphingosine (DHS) and converted to dihydroceramide (DHCer) by ceramide synthase (CerS). Finally DHCer is converted to Cer by dihydrogceramide desaturase (DEGS). Cer can also be produced from sphingomyelin (SM) in the salvage pathway through sphingomyelinase (SMase). Cer can then be used to generate ceramide-1-phosphate (C1P) and can impact apoptosis, senescence, and growth inhibition. Additionally, Cer can be converted to sphingosine (Sph) via ceramidase (CDase), this process can then be reversed via CerS. Sph can then be converted into S1P via sphingosine kinases (SphK), a process which can be reversed via S1P phosphatase (S1PPase). S1P then binds to S1P receptors (S1PR) on cells to induce proliferation, cell survival, and inflammation. Bottom: Sphingolipid rheostat showing how the balance between pro-survival S1P and pro-apoptotic ceramide influences a cells ability to survive and proliferate.
